One subsystem of OptFlux repository model iYali4, a genome-scale metabolic model of Yarrowia lipolytica CLIB122: 101 reactions and 25 genes.

1. 3-hexaprenyl-4,5-dihydroxybenzoate transport
   3-hexaprenyl-4,5-dihydroxybenzoic acid_C37H53O4 [cytoplasm] ⇌ 3-hexaprenyl-4,5-dihydroxybenzoic acid_C37H53O4 [mitochondrion]

2. ADP/ATP transporter
   ATP_C10H16N5O13P3 [mitochondrion] + ADP_C10H15N5O10P2 [cytoplasm] ⇌ ATP_C10H16N5O13P3 [cytoplasm] + ADP_C10H15N5O10P2 [mitochondrion]
   Genes: YALI0A10659g or YALI0D08228g or YALI0F19712g

3. carnithine-acetylcarnithine carrier
   O-acetylcarnitine_C9H17NO4 [cytoplasm] + (R)-carnitine_C7H15NO3 [mitochondrion] → (R)-carnitine_C7H15NO3 [cytoplasm] + O-acetylcarnitine_C9H17NO4 [mitochondrion]
   Genes: YALI0C02431g

4. coenzyme A transport
   coenzyme A_C21H36N7O16P3S [cytoplasm] → coenzyme A_C21H36N7O16P3S [mitochondrion]
   Genes: YALI0F15433g

5. CTP transport
   H+_p+1 [cytoplasm] + CTP_C9H16N3O14P3 [cytoplasm] + CMP_C9H14N3O8P [mitochondrion] → H+_p+1 [mitochondrion] + CMP_C9H14N3O8P [cytoplasm] + CTP_C9H16N3O14P3 [mitochondrion]
   Genes: YALI0F05500g

6. aspartate transport
   H+_p+1 [cytoplasm] + L-aspartate_C4H7NO4 [cytoplasm] ⇌ H+_p+1 [mitochondrion] + L-aspartate_C4H7NO4 [mitochondrion]
   Genes: YALI0D26147g

7. aspartate-glutamate transporter
   L-glutamate_C5H9NO4 [cytoplasm] + L-aspartate_C4H7NO4 [mitochondrion] → L-glutamate_C5H9NO4 [mitochondrion] + L-aspartate_C4H7NO4 [cytoplasm]
   Genes: YALI0D26147g

8. CTP/CMP antiport
   2 H+_p+1 [cytoplasm] + CTP_C9H16N3O14P3 [cytoplasm] + CMP_C9H14N3O8P [mitochondrion] → 2 H+_p+1 [mitochondrion] + CMP_C9H14N3O8P [cytoplasm] + CTP_C9H16N3O14P3 [mitochondrion]
   Genes: YALI0F05500g

9. D-lactate transport
   (R)-lactate_C3H6O3 [cytoplasm] + H+_p+1 [cytoplasm] → (R)-lactate_C3H6O3 [mitochondrion] + H+_p+1 [mitochondrion]

10. D-lactate/pyruvate antiport
   (R)-lactate_C3H6O3 [cytoplasm] + pyruvate_C3H4O3 [mitochondrion] ⇌ pyruvate_C3H4O3 [cytoplasm] + (R)-lactate_C3H6O3 [mitochondrion]

11. pyruvate transport
   pyruvate_C3H4O3 [cytoplasm] + H+_p+1 [cytoplasm] → pyruvate_C3H4O3 [mitochondrion] + H+_p+1 [mitochondrion]

12. fadH2 transport
   FADH2_C27H35N9O15P2 [mitochondrion] → FADH2_C27H35N9O15P2 [cytoplasm]
   Genes: YALI0A16863g

13. GTP/GDP translocase
   H+_p+1 [cytoplasm] + GDP_C10H15N5O11P2 [mitochondrion] + GTP_C10H16N5O14P3 [cytoplasm] → H+_p+1 [mitochondrion] + GTP_C10H16N5O14P3 [mitochondrion] + GDP_C10H15N5O11P2 [cytoplasm]
   Genes: YALI0C14498g

14. iron (II) transport
   iron_Fe [cytoplasm] → iron_Fe [mitochondrion]

15. isopentenyl diphosphate transport
   isopentenyl diphosphate_C5H12O7P2 [cytoplasm] ⇌ isopentenyl diphosphate_C5H12O7P2 [mitochondrion]

16. L-glutamate transport
   H+_p+1 [cytoplasm] + L-glutamate_C5H9NO4 [cytoplasm] → H+_p+1 [mitochondrion] + L-glutamate_C5H9NO4 [mitochondrion]
   Genes: YALI0D26147g

17. L-lactate transport
   (S)-lactate_C3H6O3 [cytoplasm] ⇌ (S)-lactate_C3H6O3 [mitochondrion]
   Genes: YALI0C15488g or YALI0C21406g or YALI0D20108g or YALI0D24607g

18. NAD transport
   NAD_C21H27N7O14P2 [cytoplasm] → NAD_C21H27N7O14P2 [mitochondrion]
   Genes: YALI0E16478g or YALI0E16478g

19. NAD transport
   NAD_C21H27N7O14P2 [cytoplasm] + dAMP_C10H14N5O6P [mitochondrion] → NAD_C21H27N7O14P2 [mitochondrion] + dAMP_C10H14N5O6P [cytoplasm]
   Genes: YALI0E16478g

20. NAD transport
   AMP_C10H14N5O7P [mitochondrion] + NAD_C21H27N7O14P2 [cytoplasm] → NAD_C21H27N7O14P2 [mitochondrion] + AMP_C10H14N5O7P [cytoplasm]
   Genes: YALI0E16478g

21. NAD transport
   NAD_C21H27N7O14P2 [cytoplasm] + dGMP_C10H14N5O7P [mitochondrion] → NAD_C21H27N7O14P2 [mitochondrion] + dGMP_C10H14N5O7P [cytoplasm]
   Genes: YALI0E16478g

22. ornithine transport
   H+_p+1 [cytoplasm] + ornithine_C5H13N2O2 [mitochondrion] → H+_p+1 [mitochondrion] + ornithine_C5H13N2O2 [cytoplasm]
   Genes: YALI0D06798g

23. oxaloacetate transport
   H+_p+1 [cytoplasm] + oxaloacetate_C4H4O5 [cytoplasm] → H+_p+1 [mitochondrion] + oxaloacetate_C4H4O5 [mitochondrion]
   Genes: YALI0E04048g

24. pentaprenyl diphosphate transport
   pentaprenyl diphosphate_C25H44O7P2 [cytoplasm] ⇌ pentaprenyl diphosphate_C25H44O7P2 [mitochondrion]

25. S-adenosyl-L-methionine transport
   S-adenosyl-L-methionine_C15H22N6O5S [cytoplasm] ⇌ S-adenosyl-L-methionine_C15H22N6O5S [mitochondrion]
   Genes: YALI0C19195g

26. succinate-fumarate transport
   fumarate_C4H4O4 [mitochondrion] + succinate_C4H6O4 [cytoplasm] → fumarate_C4H4O4 [cytoplasm] + succinate_C4H6O4 [mitochondrion]
   Genes: YALI0E34672g

27. thiamine diphosphate transport
   TDP [cytoplasm] → TDP [mitochondrion]
   Genes: YALI0F20262g

28. UTP transport
   H+_p+1 [cytoplasm] + UTP_C9H15N2O15P3 [cytoplasm] + FMN_C17H21N4O9P [mitochondrion] + UMP_C9H13N2O9P [mitochondrion] → H+_p+1 [mitochondrion] + UMP_C9H13N2O9P [cytoplasm] + FMN_C17H21N4O9P [cytoplasm] + UTP_C9H15N2O15P3 [mitochondrion]
   Genes: YALI0F05500g

29. UTP/UMP antiport
   2 H+_p+1 [cytoplasm] + UTP_C9H15N2O15P3 [cytoplasm] + UMP_C9H13N2O9P [mitochondrion] → 2 H+_p+1 [mitochondrion] + UMP_C9H13N2O9P [cytoplasm] + UTP_C9H15N2O15P3 [mitochondrion]
   Genes: YALI0F05500g

30. 2-dehydro-3-deoxy-D-arabino-heptonate7-phohsphate transport
   7-phospho-2-dehydro-3-deoxy-D-arabino-heptonic acid_C7H10O10P [cytoplasm] ⇌ 7-phospho-2-dehydro-3-deoxy-D-arabino-heptonic acid_C7H10O10P [mitochondrion]

31. 2-dehydropantoate transport
   2-dehydropantoate_C6H10O4 [cytoplasm] ⇌ 2-dehydropantoate_C6H10O4 [mitochondrion]

32. 2-isopropylmalate transport
   2-isopropylmalate_C7H12O5 [cytoplasm] ⇌ 2-isopropylmalate_C7H12O5 [mitochondrion]

33. 2-oxobutanoate transporter
   2-oxobutanoate_C4H6O3 [cytoplasm] ⇌ 2-oxobutanoate_C4H6O3 [mitochondrion]

34. 3-carboxy-4-methyl-2-oxopentanoate transport
   (2S)-2-isopropyl-3-oxosuccinate_C7H10O5 [cytoplasm] ⇌ (2S)-2-isopropyl-3-oxosuccinate_C7H10O5 [mitochondrion]

35. 3-methyl-2-oxopentanoate transport
   (S)-3-methyl-2-oxopentanoate_C6H9O3 [cytoplasm] ⇌ (S)-3-methyl-2-oxopentanoate_C6H9O3 [mitochondrion]

36. 3-octaprenyl-4-hydroxybenzoate transport
   3-hexaprenyl-4-hydroxybenzoic acid_C37H54O3 [cytoplasm] ⇌ 3-hexaprenyl-4-hydroxybenzoic acid_C37H54O3 [mitochondrion]

37. 4-aminobenzoate transport
   4-aminobenzoate_C7H7NO2 [cytoplasm] ⇌ 4-aminobenzoate_C7H7NO2 [mitochondrion]

38. 4-aminobutanal transport
   4-aminobutanal_C4H9NO [cytoplasm] ⇌ 4-aminobutanal_C4H9NO [mitochondrion]

39. 4-aminobutyrate transport
   gamma-aminobutyrate_C4H9NO2 [cytoplasm] ⇌ gamma-aminobutyrate_C4H9NO2 [mitochondrion]

40. 4-hydroxy-2-oxoglutarate transport
   4-hydroxy-2-oxoglutarate_C5H4O6 [cytoplasm] ⇌ 4-hydroxy-2-oxoglutarate_C5H4O6 [mitochondrion]

41. 4-hydroxybenzoate transport
   4-hydroxybenzoate_C7H6O3 [cytoplasm] ⇌ 4-hydroxybenzoate_C7H6O3 [mitochondrion]

42. 5-aminolevulinate transport
   5-aminolevulinate_C5H9NO3 [cytoplasm] ⇌ 5-aminolevulinate_C5H9NO3 [mitochondrion]

43. acetaldehyde transport
   acetaldehyde_C2H4O [mitochondrion] ⇌ acetaldehyde_C2H4O [cytoplasm]

44. adenine transport
   adenine_C5H5N5 [cytoplasm] ⇌ adenine_C5H5N5 [mitochondrion]

45. adenosine 3',5'-bisphosphate transport
   adenosine 3',5'-bismonophosphate_C10H11N5O10P2 [cytoplasm] ⇌ adenosine 3',5'-bismonophosphate_C10H11N5O10P2 [mitochondrion]

46. arginine transport
   H+_p+1 [cytoplasm] + L-arginine_C6H14N4O2 [cytoplasm] → H+_p+1 [mitochondrion] + L-arginine_C6H14N4O2 [mitochondrion]

47. asparagine transport
   L-asparagine_C4H8N2O3 [cytoplasm] → L-asparagine_C4H8N2O3 [mitochondrion]

48. CO2 transport
   carbon dioxide_CO2 [cytoplasm] ⇌ carbon dioxide_CO2 [mitochondrion]

49. D-erythrose 4-phosphate transport
   D-erythrose 4-phosphate_C4H9O7P [cytoplasm] ⇌ D-erythrose 4-phosphate_C4H9O7P [mitochondrion]

50. dhnpt transport
   7,8-dihydroneopterin_C9H13N5O4 [cytoplasm] ⇌ 7,8-dihydroneopterin_C9H13N5O4 [mitochondrion]

51. dihydrofolate transport
   dihydrofolic acid_C19H19N7O6 [cytoplasm] ⇌ dihydrofolic acid_C19H19N7O6 [mitochondrion]

52. dihydropteroate transport
   7,8-dihydropteroate [cytoplasm] ⇌ 7,8-dihydropteroate [mitochondrion]

53. dihydroxyacetone phosphate transport
   dihydroxyacetone phosphate_C3H5O6P [mitochondrion] ⇌ dihydroxyacetone phosphate_C3H5O6P [cytoplasm]

54. ethanol transport, mitochondrial
   ethanol_C2H6O [cytoplasm] ⇌ ethanol_C2H6O [mitochondrion]

55. farnesyl diphosphate transport
   farnesyl diphosphate_C15H25O7P2 [cytoplasm] ⇌ farnesyl diphosphate_C15H25O7P2 [mitochondrion]

56. formate transport
   formate_CH2O2 [mitochondrion] → formate_CH2O2 [cytoplasm]

57. glycerol-3-phosphate shuttle
   glycerol 3-phosphate_C3H9O6P [cytoplasm] ⇌ glycerol 3-phosphate_C3H9O6P [mitochondrion]

58. glycine transport
   L-glycine_C2H5NO2 [cytoplasm] → L-glycine_C2H5NO2 [mitochondrion]

59. glycoaldehyde transport
   glycolaldehyde_C2H4O2 [cytoplasm] ⇌ glycolaldehyde_C2H4O2 [mitochondrion]

60. guanine transport
   guanine_C5H5N5O [cytoplasm] ⇌ guanine_C5H5N5O [mitochondrion]

61. guanosine transport
   guanosine_C10H13N5O5 [cytoplasm] → guanosine_C10H13N5O5 [mitochondrion]

62. L-histidine transport, mitochondrial
   L-histidine_C6H9N3O2 [cytoplasm] → L-histidine_C6H9N3O2 [mitochondrion]

63. hydroxymethylglutaryl-CoA transport
   3-hydroxy-3-methylglutaryl-CoA_C27H44N7O20P3S [cytoplasm] ⇌ 3-hydroxy-3-methylglutaryl-CoA_C27H44N7O20P3S [mitochondrion]

64. indole-3-acetate transport
   indole-3-acetate_C10H9NO2 [cytoplasm] ⇌ indole-3-acetate_C10H9NO2 [mitochondrion]

65. isoamyl alcohol transport
   isoamylol_C5H12O [cytoplasm] ⇌ isoamylol_C5H12O [mitochondrion]

66. L-alanine transport
   L-alanine_C3H7NO2 [mitochondrion] → L-alanine_C3H7NO2 [cytoplasm]

67. L-carnitine transport
   (R)-carnitine_C7H15NO3 [mitochondrion] → (R)-carnitine_C7H15NO3 [cytoplasm]

68. L-erythro-4-hydroxyglutamate transport
   erythro-4-hydroxy-L-glutamic acid_C5H9NO5 [cytoplasm] ⇌ erythro-4-hydroxy-L-glutamic acid_C5H9NO5 [mitochondrion]

69. L-isoleucine transport
   L-isoleucine_C6H13NO2 [mitochondrion] → L-isoleucine_C6H13NO2 [cytoplasm]

70. L-proline transport
   L-proline_C5H9NO2 [cytoplasm] ⇌ L-proline_C5H9NO2 [mitochondrion]

71. lysine transport
   L-lysine_C6H14N2O2 [cytoplasm] → L-lysine_C6H14N2O2 [mitochondrion]

72. methionine transport
   L-methionine_C5H11NO2S [mitochondrion] → L-methionine_C5H11NO2S [cytoplasm]

73. NH3 transport
   ammonium_H3N [cytoplasm] ⇌ ammonium_H3N [mitochondrion]

74. O-acetylcarnintine transport into mitochondria
   O-acetylcarnitine_C9H17NO4 [cytoplasm] → O-acetylcarnitine_C9H17NO4 [mitochondrion]

75. O2 transport
   oxygen_O2 [cytoplasm] ⇌ oxygen_O2 [mitochondrion]

76. panthetheine 4'-phosphate transport
   pantetheine 4'-phosphate_C11H23N2O7PS [cytoplasm] ⇌ pantetheine 4'-phosphate_C11H23N2O7PS [mitochondrion]

77. phenylalanine transport
   L-phenylalanine_C9H11NO2 [cytoplasm] → L-phenylalanine_C9H11NO2 [mitochondrion]

78. protoporphyrinogen IX transport
   protoporphyrinogen_C34H40N4O4 [cytoplasm] ⇌ protoporphyrinogen_C34H40N4O4 [mitochondrion]

79. PRPP transport
   PRPP_C5H8O14P3 [cytoplasm] ⇌ PRPP_C5H8O14P3 [mitochondrion]

80. pyrophosphate transport
   diphosphate_H4O7P2 [cytoplasm] ⇌ diphosphate_H4O7P2 [mitochondrion]

81. quinolinate transport
   quinolinate_C7H5NO4 [cytoplasm] ⇌ quinolinate_C7H5NO4 [mitochondrion]

82. riboflavin transport
   riboflavin_C17H20N4O6 [cytoplasm] → riboflavin_C17H20N4O6 [mitochondrion]

83. S-adenosyl-L-homocysteine transport
   S-adenosyl-L-homocysteine_C14H20N6O5S [cytoplasm] ⇌ S-adenosyl-L-homocysteine_C14H20N6O5S [mitochondrion]

84. serine transport
   L-serine_C3H7NO3 [cytoplasm] → L-serine_C3H7NO3 [mitochondrion]

85. threonine transport
   L-threonine_C4H9NO3 [cytoplasm] → L-threonine_C4H9NO3 [mitochondrion]

86. tryptophan transport
   L-tryptophan_C11H12N2O2 [cytoplasm] → L-tryptophan_C11H12N2O2 [mitochondrion]

87. tyrosine transport
   L-tyrosine_C9H11NO3 [cytoplasm] → L-tyrosine_C9H11NO3 [mitochondrion]

88. valine transport
   L-valine_C5H11NO2 [cytoplasm] ⇌ L-valine_C5H11NO2 [mitochondrion]

89. water diffusion
   H2O_H2O [cytoplasm] ⇌ H2O_H2O [mitochondrion]

90. proton leak
   H+_p+1 [cytoplasm] → H+_p+1 [mitochondrion]

91. heme a transport
   heme a_C49H56FeN4O6 [mitochondrion] ⇌ heme a_C49H56FeN4O6 [cytoplasm]

92. Leucine transport
   L-leucine_C6H13NO2 [mitochondrion] → L-leucine_C6H13NO2 [cytoplasm]

93. 2-oxoadipate and 2-oxoglutarate transport
   (S)-malate_C4H6O5 [cytoplasm] + 2-oxoadipic acid_C6H6O5 [mitochondrion] ⇌ 2-oxoadipic acid_C6H6O5 [cytoplasm] + (S)-malate_C4H6O5 [mitochondrion]
   Genes: YALI0D02629g

94. citrate transport
   citrate_C6H8O7 [cytoplasm] + (S)-malate_C4H6O5 [mitochondrion] ⇌ citrate_C6H8O7 [mitochondrion] + (S)-malate_C4H6O5 [cytoplasm]
   Genes: YALI0F26323g

95. AKG transporter, mitochonrial
   2-oxoglutarate_C5H6O5 [cytoplasm] + citrate_C6H8O7 [mitochondrion] ⇌ 2-oxoglutarate_C5H6O5 [mitochondrion] + citrate_C6H8O7 [cytoplasm]
   Genes: YALI0B10736g

96. oxoglutarate/malate exchange
   2-oxoglutarate_C5H6O5 [mitochondrion] + (S)-malate_C4H6O5 [cytoplasm] → 2-oxoglutarate_C5H6O5 [cytoplasm] + (S)-malate_C4H6O5 [mitochondrion]
   Genes: YALI0D02629g

97. citrate transport
   phosphoenolpyruvate_C3H5O6P [mitochondrion] + citrate_C6H8O7 [cytoplasm] ⇌ phosphoenolpyruvate_C3H5O6P [cytoplasm] + citrate_C6H8O7 [mitochondrion]
   Genes: YALI0F26323g

98. citrate transport
   isocitrate_C6H8O7 [mitochondrion] + citrate_C6H8O7 [cytoplasm] ⇌ citrate_C6H8O7 [mitochondrion] + isocitrate_C6H8O7 [cytoplasm]
   Genes: YALI0F26323g

99. malate transport
   phosphate_H3O4P [mitochondrion] + (S)-malate_C4H6O5 [cytoplasm] → phosphate_H3O4P [cytoplasm] + (S)-malate_C4H6O5 [mitochondrion]
   Genes: YALI0B03344g

100. phosphate transport, EC 1.14.13.169
   H+_p+1 [cytoplasm] + phosphate_H3O4P [cytoplasm] → H+_p+1 [mitochondrion] + phosphate_H3O4P [mitochondrion]
   Genes: YALI0C05753g or YALI0F14223g

101. succinate transport
   phosphate_H3O4P [mitochondrion] + succinate_C4H6O4 [cytoplasm] → phosphate_H3O4P [cytoplasm] + succinate_C4H6O4 [mitochondrion]
   Genes: YALI0B03344g

Genes: YALI0D02629g, YALI0A10659g, YALI0D08228g, YALI0F19712g, YALI0B10736g, YALI0D26147g, YALI0C02431g, YALI0F26323g, YALI0F15433g, YALI0F05500g, YALI0A16863g, YALI0C14498g, YALI0C15488g, YALI0C21406g, YALI0D20108g, YALI0D24607g, YALI0B03344g, YALI0E16478g, YALI0D06798g, YALI0E04048g, YALI0C05753g, YALI0F14223g, YALI0C19195g, YALI0E34672g, YALI0F20262g

Subsystem: Transport, mitochondrion